Schematic representation of a dualistic model depicting the development of ovarian cancer
Hereditary ovarian carcinoma: Heterogeneity, molecular genetics, pathology, and management. Henry T. Lynch, et al. Mol Oncol. 2009 Apr;3(2):97-137. PMC2778287, F6

Schematic representation of a dualistic model depicting the development of ovarian cancer. Low‐grade carcinomas are thought to develop in a stepwise manner from an atypical proliferative tumor through a noninvasive stage (LMP) before becoming invasive. These tumors are frequently associated with K‐RAS or BRAF mutations and loss of PTEN. Somatic high‐grade carcinomas (most commonly serous) develop from the ovarian surface epithelium and/or inclusion cysts without morphologically recognizable intermediate stages. K‐RAS and BRAF mutations are less common in these tumors, whereas TP53 is frequently mutated as well as members of the PI3K/AKT pathway. In hereditary forms of this disease (far left), the initial step in BRCA1 or BRCA2 mutation carriers is thought to consist of a TP53 mutation followed by genotoxic injury (p53 signature). In the fimbria, a tubal intraepithelial carcinoma (TIC) develops in some instances and may invade locally or spread to other peritoneal surfaces, such as the ovary and pelvis. Depending on the location and rate of tumor growth, the tumor might be diagnosed as a primary tubal, ovarian, or peritoneal carcinoma. Whether somatic ovarian cancers arise via the fimbria route remains to be demonstrated.

Possible Homo sapiens genes, matched automatically to the figure's text: BRCA1, BRCA2, EGFR, BRAF, KRAS, PTEN
